MNXR177908: RXN66-169.c

Reaction: N'-Hydroxymethylnorcotinine + Oxidized-Flavoproteins + H2O = Reduced-Flavoproteins + O2 + (-)-cotinine
Not balanced or not checked.
Compounds:
- N'-Hydroxymethylnorcotinine (MNXM12319; chebi:173526), C10H12N2O2, charge 0, SMILES O=C1CC[C@@H](C2=CC=CN=C2)N1CO
- Oxidized-Flavoproteins (MNXM729102; seedM:cpd27744), C12H9N4O2*, charge 0, SMILES [*]N1C2=CC(C)=C(C)C=C2N=C2C(=O)NC(=O)N=C21
- H2O (WATER; mnx:WATER), H2O, charge 0, SMILES [H]O[H]
- Reduced-Flavoproteins (MNXM728243; seedM:cpd28070), C12H11N4O2*, charge 0, SMILES [*]N1C2=CC(C)=C(C)C=C2NC2C(=O)NC(=O)N=C21
- O2 (MNXM735438; chebi:15379), O2, charge 0, SMILES O=O
- (-)-cotinine (MNXM737419; chebi:68641), C10H12N2O, charge 0, SMILES CN1C(=O)CC[C@H]1C1=CN=CC=C1
EC numbers: 1.14.14.1 (unspecific monooxygenase)

The same reaction in each source database:
- ModelSEED rxn26825 (RXN66-169.c): O2 + cotinine + Reduced-Flavoproteins = H2O + H+ + N'-hydroxymethyl-norcotinine + Oxidized-Flavoproteins
- ModelSEED rxn26826 (RXN66-169.r): O2 + cotinine + Reduced-Flavoproteins = H2O + H+ + N'-hydroxymethyl-norcotinine + Oxidized-Flavoproteins
